Source: MetaCyc pathway diagram

Processes:
1. O2 + gibberellin A12 + 2-oxoglutarate => succinate + CO2 + gibberellin A53
   catalysed by: gibberellin C13 oxidase
2. 2-oxoglutarate + gibberellin A53 + O2 => gibberellin44 (open lactone form) + CO2 + succinate
   catalysed by: GA20OX; gibberellin 20-oxidase
3. 2-oxoglutarate + O2 + gibberellin44 (open lactone form) => gibberellin A19 + succinate + H2O + CO2
   catalysed by: gibberellin 20-oxidase; GA20OX
4. 2-oxoglutarate + O2 + gibberellin A19 => 2 CO2 + H+ + gibberellin A20 + succinate
   catalysed by: gibberellin 20-oxidase; GA20OX
5. gibberellin A20 + O2 + 2-oxoglutarate => CO2 + gibberellin A1 + succinate
   catalysed by: gibberellin 3-oxidase; GA3OX; gibberellin 3-oxidase (multifunctional); gibberellin 2β,3β-hydroxylase
6. 2-oxoglutarate + O2 + gibberellin A19 => gibberellin A17 + succinate + CO2 + H+
   catalysed by: gibberellin 20-oxidase
7. gibberellin44 (open lactone form) + O2 + H+ + 2-oxoglutarate => CO2 + succinate + gibberellin A38 + H2O
   catalysed by: gibberellin 2β,3β-hydroxylase; GA3OX; gibberellin 3-oxidase (multifunctional)

The pathway described above is: gibberellin biosynthesis III (early C-13 hydroxylation)

Identifier: PWY-5035
